MNXR199769: reaction in the MetaNetX namespace

Reaction: (5S)-5-hydroxy-6,6-dimethyl-3-oxoheptanoyl-[ACPII domain within AprB PKS] (MNXM1562651) + a holo [AprC acyl-carrier protein] (MNXM1562713) = (5S)-5-hydroxy-6,6-dimethyl-3-oxoheptanoyl-[AprC acyl-carrier protein] (MNXM1562652) + a holo ACPII domain within [AprB PKS] (MNXM1562712)
Mass and charge balanced.
Compounds:
- (5S)-5-hydroxy-6,6-dimethyl-3-oxoheptanoyl-[ACPII domain within AprB PKS] (MNXM1562651; metacycM:5-Hydroxy-6-6-DiMethyl-3-Oxo-Heptanoyl-AprB), C23H39N3O11PS*2, charge -1, SMILES [*]N[C@@H](COP(=O)([O-])OCC(C)(C)[C@@H](O)C(=O)NCCC(=O)NCCSC(=O)CC(=O)C[C@H](O)C(C)(C)C)C([*])=O
- a holo [AprC acyl-carrier protein] (MNXM1562713; metacycM:AprC-ACP), C14H25N3O8PS*2, charge -1, SMILES [*]N[C@@H](COP(=O)([O-])OCC(C)(C)[C@@H](O)C(=O)NCCC(=O)NCCS)C([*])=O
- (5S)-5-hydroxy-6,6-dimethyl-3-oxoheptanoyl-[AprC acyl-carrier protein] (MNXM1562652; metacycM:5-Hydroxy-6-6-DiMethyl-3-Oxo-Heptanoyl-AprC), C23H39N3O11PS*2, charge -1, SMILES [*]N[C@@H](COP(=O)([O-])OCC(C)(C)[C@@H](O)C(=O)NCCC(=O)NCCSC(=O)CC(=O)C[C@H](O)C(C)(C)C)C([*])=O
- a holo ACPII domain within [AprB PKS] (MNXM1562712; metacycM:AprB-ACP2-Domain), C14H25N3O8PS*2, charge -1, SMILES [*]N[C@@H](COP(=O)([O-])OCC(C)(C)[C@@H](O)C(=O)NCCC(=O)NCCS)C([*])=O

The same reaction in each source database:
- MetaCyc RXN-23077: (5S)-5-hydroxy-6,6-dimethyl-3-oxoheptanoyl-[ACPII domain within AprB PKS] + a holo [AprC acyl-carrier protein] => (5S)-5-hydroxy-6,6-dimethyl-3-oxoheptanoyl-[AprC acyl-carrier protein] + a holo ACPII domain within [AprB PKS]
